Type: protein
Organism: Homo sapiens

Curated causal relations that act on it:
1. LPAR2 (Lysophosphatidic acid receptor 2) up-regulates the activity of [this protein] by binding.
  Evidence (PMID 31160049; Homo sapiens; GPCR-Ga dataset): Here we systematically quantified ligand-induced interactions between 148 GPCRs and all 11 unique G alpha subunit C-termini. For each receptor, we probed chimeric G alpha subunit activation via a transforming growth factor-alpha (TGF alpha) shedding response in HEK293 cells lacking endogenous Gq/11- and G12/13- signaling.   We defined positive coupling if any member of the subfamily scored LogRAi ≥ -1 and negative coupling if all of the members scored LogRAi < -1 (Figure 3A-B). ROC analysis gives AUC = 0.78 (Figure S4A) when considering high-confidence known coupling data and suggested a threshold of LogRAi ≥ -1.0 for defining true couplings.   The score associated to this interaction has a LogRAi ≥ -1.0.
2. LPAR4 (Lysophosphatidic acid receptor 4) up-regulates the activity of [this protein] by binding.
  Evidence (PMID 31160049; Homo sapiens; GPCR-Ga dataset): Here we systematically quantified ligand-induced interactions between 148 GPCRs and all 11 unique G alpha subunit C-termini. For each receptor, we probed chimeric G alpha subunit activation via a transforming growth factor-alpha (TGF alpha) shedding response in HEK293 cells lacking endogenous Gq/11- and G12/13- signaling.   We defined positive coupling if any member of the subfamily scored LogRAi ≥ -1 and negative coupling if all of the members scored LogRAi < -1 (Figure 3A-B). ROC analysis gives AUC = 0.78 (Figure S4A) when considering high-confidence known coupling data and suggested a threshold of LogRAi ≥ -1.0 for defining true couplings.   The score associated to this interaction has a LogRAi ≥ -1.0.
3. LPAR6 (Lysophosphatidic acid receptor 6) up-regulates the activity of [this protein] by binding.
  Evidence (PMID 23182454; Homo sapiens, hepatoma cell line): LPAR1 is reported to associate with Gia,G12/13a,orGqa; LPAR3 with Gia or Gqa; and LPAR6 withGia,G12/13a,orGsa.
4. MC1R (Melanocyte-stimulating hormone receptor) up-regulates the activity of [this protein] by binding.
  Evidence (PMID 31160049; Homo sapiens; GPCR-Ga dataset): Here we systematically quantified ligand-induced interactions between 148 GPCRs and all 11 unique G alpha subunit C-termini. For each receptor, we probed chimeric G alpha subunit activation via a transforming growth factor-alpha (TGF alpha) shedding response in HEK293 cells lacking endogenous Gq/11- and G12/13- signaling.   We defined positive coupling if any member of the subfamily scored LogRAi ≥ -1 and negative coupling if all of the members scored LogRAi < -1 (Figure 3A-B). ROC analysis gives AUC = 0.78 (Figure S4A) when considering high-confidence known coupling data and suggested a threshold of LogRAi ≥ -1.0 for defining true couplings.   The score associated to this interaction has a LogRAi ≥ -1.0.
  Evidence (PMID 20371771; Homo sapiens): The melanocortin (MC) receptor family consists of five Gs-coupled receptors that control various physiological functions in response to four distinct agonists, adrenocorticotropic hormone (ACTH, also known as corticotrophin) and alpha, beta, and gamma melanocyte-stimulating hormone (MSH), which are derived from the proopiomelanocortin precursor protein, and two inverse agonists, agouti and agouti-related proteins
  Evidence (PMID 37742189; Homo sapiens, HEK-293A cell; Subtype(s): GsL; Source: Martemyanov; Cell line: HEK293T (Martemyanov); % of 1' G protein subtype (GproteinDb merged): 100%): Here, we quantitatively measure the enzymatic activity of GPCRs in living cells and reveal the G protein selectivity of 124 GPCRs with the exact rank order of their G protein preference. Using this information, we establish a classification of GPCRs by functional selectivity, discover the existence of a G12/13-coupled receptor, G15-coupled receptors, and a variety of subclasses for Gi/o-, Gq-, and Gs-coupled receptors, culminating in development of the predictive algorithm of G protein selectivity.
5. MC2R (Adrenocorticotropic hormone receptor) up-regulates the activity of [this protein] by binding.
  Evidence (PMID 20371771; Homo sapiens): The melanocortin (MC) receptor family consists of five Gs-coupled receptors that control various physiological functions in response to four distinct agonists, adrenocorticotropic hormone (ACTH, also known as corticotrophin) and alpha, beta, and gamma melanocyte-stimulating hormone (MSH), which are derived from the proopiomelanocortin precursor protein, and two inverse agonists, agouti and agouti-related proteins
6. MC3R (Melanocortin receptor 3) up-regulates the activity of [this protein] by binding.
  Evidence (PMID 20371771; Homo sapiens): The melanocortin (MC) receptor family consists of five Gs-coupled receptors that control various physiological functions in response to four distinct agonists, adrenocorticotropic hormone (ACTH, also known as corticotrophin) and alpha, beta, and gamma melanocyte-stimulating hormone (MSH), which are derived from the proopiomelanocortin precursor protein, and two inverse agonists, agouti and agouti-related proteins
  Evidence (PMID 37742189; Homo sapiens, HEK-293A cell; Subtype(s): GsL; Source: Bouvier, Martemyanov; Cell line: HEK293T (Bouvier, Martemyanov); % of 1' G protein subtype (GproteinDb merged): 96%): Here, we quantitatively measure the enzymatic activity of GPCRs in living cells and reveal the G protein selectivity of 124 GPCRs with the exact rank order of their G protein preference. Using this information, we establish a classification of GPCRs by functional selectivity, discover the existence of a G12/13-coupled receptor, G15-coupled receptors, and a variety of subclasses for Gi/o-, Gq-, and Gs-coupled receptors, culminating in development of the predictive algorithm of G protein selectivity.
  Evidence (PMID 35302493; Homo sapiens, HEK-293A cell; Subtype(s): GsL; Source: Bouvier, Martemyanov; Cell line: HEK293T (Bouvier, Martemyanov); % of 1' G protein subtype (GproteinDb merged): 96%): This study describes the development and validation of a genetically encoded ebBRET-based biosensor platform allowing live-cell mapping of GPCR-G protein coupling preferences covering 12 heterotrimeric G proteins. Profiling of 100 therapeutically relevant human GPCRs resulted in 1500 pathway-specific concentration-response curves and revealed a great diversity of coupling profiles ranging from exquisite selectivity to broad promiscuity.In our dataset, which is the first using unmodified GPCRs and Gα proteins (except for Gs), 29% of the receptors coupled to only one family, whereas others displayed more promiscuity by coupling to 2, 3, or 4 families (36%, 25%, and 10%, respectively).
7. MC4R (Melanocortin receptor 4) up-regulates the activity of [this protein] by binding.
  Evidence (PMID 20371771; Homo sapiens): The melanocortin (MC) receptor family consists of five Gs-coupled receptors that control various physiological functions in response to four distinct agonists, adrenocorticotropic hormone (ACTH, also known as corticotrophin) and alpha, beta, and gamma melanocyte-stimulating hormone (MSH), which are derived from the proopiomelanocortin precursor protein, and two inverse agonists, agouti and agouti-related proteins
  Evidence (PMID 31160049; Homo sapiens; GPCR-Ga dataset): Here we systematically quantified ligand-induced interactions between 148 GPCRs and all 11 unique G alpha subunit C-termini. For each receptor, we probed chimeric G alpha subunit activation via a transforming growth factor-alpha (TGF alpha) shedding response in HEK293 cells lacking endogenous Gq/11- and G12/13- signaling.   We defined positive coupling if any member of the subfamily scored LogRAi ≥ -1 and negative coupling if all of the members scored LogRAi < -1 (Figure 3A-B). ROC analysis gives AUC = 0.78 (Figure S4A) when considering high-confidence known coupling data and suggested a threshold of LogRAi ≥ -1.0 for defining true couplings.   The score associated to this interaction has a LogRAi ≥ -1.0.
  Evidence (PMID 37742189; Homo sapiens, HEK-293A cell; Subtype(s): GsL; Source: Bouvier, Martemyanov; Cell line: HEK293T (Bouvier, Martemyanov); % of 1' G protein subtype (GproteinDb merged): 100%): Here, we quantitatively measure the enzymatic activity of GPCRs in living cells and reveal the G protein selectivity of 124 GPCRs with the exact rank order of their G protein preference. Using this information, we establish a classification of GPCRs by functional selectivity, discover the existence of a G12/13-coupled receptor, G15-coupled receptors, and a variety of subclasses for Gi/o-, Gq-, and Gs-coupled receptors, culminating in development of the predictive algorithm of G protein selectivity.
  Evidence (PMID 35302493; Homo sapiens, HEK-293A cell; Subtype(s): GsL; Source: Bouvier, Martemyanov; Cell line: HEK293T (Bouvier, Martemyanov); % of 1' G protein subtype (GproteinDb merged): 100%): This study describes the development and validation of a genetically encoded ebBRET-based biosensor platform allowing live-cell mapping of GPCR-G protein coupling preferences covering 12 heterotrimeric G proteins. Profiling of 100 therapeutically relevant human GPCRs resulted in 1500 pathway-specific concentration-response curves and revealed a great diversity of coupling profiles ranging from exquisite selectivity to broad promiscuity.In our dataset, which is the first using unmodified GPCRs and Gα proteins (except for Gs), 29% of the receptors coupled to only one family, whereas others displayed more promiscuity by coupling to 2, 3, or 4 families (36%, 25%, and 10%, respectively).
8. MC5R (Melanocortin receptor 5) up-regulates the activity of [this protein] by binding.
  Evidence (PMID 20371771; Homo sapiens): The melanocortin (MC) receptor family consists of five Gs-coupled receptors that control various physiological functions in response to four distinct agonists, adrenocorticotropic hormone (ACTH, also known as corticotrophin) and alpha, beta, and gamma melanocyte-stimulating hormone (MSH), which are derived from the proopiomelanocortin precursor protein, and two inverse agonists, agouti and agouti-related proteins
  Evidence (PMID 31160049; Homo sapiens; GPCR-Ga dataset): Here we systematically quantified ligand-induced interactions between 148 GPCRs and all 11 unique G alpha subunit C-termini. For each receptor, we probed chimeric G alpha subunit activation via a transforming growth factor-alpha (TGF alpha) shedding response in HEK293 cells lacking endogenous Gq/11- and G12/13- signaling.   We defined positive coupling if any member of the subfamily scored LogRAi ≥ -1 and negative coupling if all of the members scored LogRAi < -1 (Figure 3A-B). ROC analysis gives AUC = 0.78 (Figure S4A) when considering high-confidence known coupling data and suggested a threshold of LogRAi ≥ -1.0 for defining true couplings.   The score associated to this interaction has a LogRAi ≥ -1.0.
9. MCHR1 (Melanin-concentrating hormone receptor 1) up-regulates the activity of [this protein] by binding.
  Evidence (PMID 31160049; Homo sapiens; GPCR-Ga dataset): Here we systematically quantified ligand-induced interactions between 148 GPCRs and all 11 unique G alpha subunit C-termini. For each receptor, we probed chimeric G alpha subunit activation via a transforming growth factor-alpha (TGF alpha) shedding response in HEK293 cells lacking endogenous Gq/11- and G12/13- signaling.   We defined positive coupling if any member of the subfamily scored LogRAi ≥ -1 and negative coupling if all of the members scored LogRAi < -1 (Figure 3A-B). ROC analysis gives AUC = 0.78 (Figure S4A) when considering high-confidence known coupling data and suggested a threshold of LogRAi ≥ -1.0 for defining true couplings.   The score associated to this interaction has a LogRAi ≥ -1.0.
10. MCHR2 (Melanin-concentrating hormone receptor 2) up-regulates the activity of [this protein] by binding.
  Evidence (PMID 31160049; Homo sapiens; GPCR-Ga dataset): Here we systematically quantified ligand-induced interactions between 148 GPCRs and all 11 unique G alpha subunit C-termini. For each receptor, we probed chimeric G alpha subunit activation via a transforming growth factor-alpha (TGF alpha) shedding response in HEK293 cells lacking endogenous Gq/11- and G12/13- signaling.   We defined positive coupling if any member of the subfamily scored LogRAi ≥ -1 and negative coupling if all of the members scored LogRAi < -1 (Figure 3A-B). ROC analysis gives AUC = 0.78 (Figure S4A) when considering high-confidence known coupling data and suggested a threshold of LogRAi ≥ -1.0 for defining true couplings.   The score associated to this interaction has a LogRAi ≥ -1.0.
11. MGluR (protein family: GRM8, GRM6, GRM5, GRM1, GRM2, GRM7, GRM3, GRM4) up-regulates the activity of [this protein] by binding.
  Evidence (PMID 20055706; Homo sapiens, central nervous system): MGluRs are members of the G-protein-coupled receptor (GPCR) superfamily, the most abundant receptor gene family in the human genome. GPCRs are membrane-bound proteins that are activated by extracellular ligands such as light, peptides, and neurotransmitters, and transduce intracellular signals via interactions with G proteins. The resulting change in conformation of the GPCR induced by ligand binding activates the G protein, which is composed of a heterotrimeric complex of α, β, and γ subunits.
12. MRGPRX1 (Mas-related G protein-coupled receptor member X1) up-regulates the activity of [this protein] by binding.
  Evidence (PMID 31160049; Homo sapiens; GPCR-Ga dataset): Here we systematically quantified ligand-induced interactions between 148 GPCRs and all 11 unique G alpha subunit C-termini. For each receptor, we probed chimeric G alpha subunit activation via a transforming growth factor-alpha (TGF alpha) shedding response in HEK293 cells lacking endogenous Gq/11- and G12/13- signaling.   We defined positive coupling if any member of the subfamily scored LogRAi ≥ -1 and negative coupling if all of the members scored LogRAi < -1 (Figure 3A-B). ROC analysis gives AUC = 0.78 (Figure S4A) when considering high-confidence known coupling data and suggested a threshold of LogRAi ≥ -1.0 for defining true couplings.   The score associated to this interaction has a LogRAi ≥ -1.0.
13. MRGPRX2 (Mas-related G protein-coupled receptor member X2) up-regulates the activity of [this protein] by binding.
  Evidence (PMID 31160049; Homo sapiens; GPCR-Ga dataset): Here we systematically quantified ligand-induced interactions between 148 GPCRs and all 11 unique G alpha subunit C-termini. For each receptor, we probed chimeric G alpha subunit activation via a transforming growth factor-alpha (TGF alpha) shedding response in HEK293 cells lacking endogenous Gq/11- and G12/13- signaling.   We defined positive coupling if any member of the subfamily scored LogRAi ≥ -1 and negative coupling if all of the members scored LogRAi < -1 (Figure 3A-B). ROC analysis gives AUC = 0.78 (Figure S4A) when considering high-confidence known coupling data and suggested a threshold of LogRAi ≥ -1.0 for defining true couplings.   The score associated to this interaction has a LogRAi ≥ -1.0.
14. NMBR (Neuromedin-B receptor) up-regulates the activity of [this protein] by binding.
  Evidence (PMID 31160049; Homo sapiens; GPCR-Ga dataset): Here we systematically quantified ligand-induced interactions between 148 GPCRs and all 11 unique G alpha subunit C-termini. For each receptor, we probed chimeric G alpha subunit activation via a transforming growth factor-alpha (TGF alpha) shedding response in HEK293 cells lacking endogenous Gq/11- and G12/13- signaling.   We defined positive coupling if any member of the subfamily scored LogRAi ≥ -1 and negative coupling if all of the members scored LogRAi < -1 (Figure 3A-B). ROC analysis gives AUC = 0.78 (Figure S4A) when considering high-confidence known coupling data and suggested a threshold of LogRAi ≥ -1.0 for defining true couplings.   The score associated to this interaction has a LogRAi ≥ -1.0.
15. OXGR1 (2-oxoglutarate receptor 1) up-regulates the activity of [this protein] by binding.
  Evidence (PMID 31160049; Homo sapiens; GPCR-Ga dataset): Here we systematically quantified ligand-induced interactions between 148 GPCRs and all 11 unique G alpha subunit C-termini. For each receptor, we probed chimeric G alpha subunit activation via a transforming growth factor-alpha (TGF alpha) shedding response in HEK293 cells lacking endogenous Gq/11- and G12/13- signaling.   We defined positive coupling if any member of the subfamily scored LogRAi ≥ -1 and negative coupling if all of the members scored LogRAi < -1 (Figure 3A-B). ROC analysis gives AUC = 0.78 (Figure S4A) when considering high-confidence known coupling data and suggested a threshold of LogRAi ≥ -1.0 for defining true couplings.   The score associated to this interaction has a LogRAi ≥ -1.0.
16. OXTR (Oxytocin receptor) up-regulates the activity of [this protein] by binding.
  Evidence (PMID 31160049; Homo sapiens; GPCR-Ga dataset): Here we systematically quantified ligand-induced interactions between 148 GPCRs and all 11 unique G alpha subunit C-termini. For each receptor, we probed chimeric G alpha subunit activation via a transforming growth factor-alpha (TGF alpha) shedding response in HEK293 cells lacking endogenous Gq/11- and G12/13- signaling.   We defined positive coupling if any member of the subfamily scored LogRAi ≥ -1 and negative coupling if all of the members scored LogRAi < -1 (Figure 3A-B). ROC analysis gives AUC = 0.78 (Figure S4A) when considering high-confidence known coupling data and suggested a threshold of LogRAi ≥ -1.0 for defining true couplings.   The score associated to this interaction has a LogRAi ≥ -1.0.
  Evidence (PMID 30739093; Homo sapiens): OT binds to its cognate G protein–coupled receptor (OTR) and exerts diverse effects, including stimulation (Gs) or inhibition (Gi/o) of adenylyl cyclase, stimulation of potassium channel currents (Gi), and activation of phospholipase C (Gq).
17. P2RY1 (P2Y purinoceptor 1) up-regulates the activity of [this protein] by binding.
  Evidence (PMID 31160049; Homo sapiens; GPCR-Ga dataset): Here we systematically quantified ligand-induced interactions between 148 GPCRs and all 11 unique G alpha subunit C-termini. For each receptor, we probed chimeric G alpha subunit activation via a transforming growth factor-alpha (TGF alpha) shedding response in HEK293 cells lacking endogenous Gq/11- and G12/13- signaling.   We defined positive coupling if any member of the subfamily scored LogRAi ≥ -1 and negative coupling if all of the members scored LogRAi < -1 (Figure 3A-B). ROC analysis gives AUC = 0.78 (Figure S4A) when considering high-confidence known coupling data and suggested a threshold of LogRAi ≥ -1.0 for defining true couplings.   The score associated to this interaction has a LogRAi ≥ -1.0.
18. P2RY11 (P2Y purinoceptor 11) up-regulates the activity of [this protein] by binding.
  Evidence (PMID 31160049; Homo sapiens; GPCR-Ga dataset): Here we systematically quantified ligand-induced interactions between 148 GPCRs and all 11 unique G alpha subunit C-termini. For each receptor, we probed chimeric G alpha subunit activation via a transforming growth factor-alpha (TGF alpha) shedding response in HEK293 cells lacking endogenous Gq/11- and G12/13- signaling.   We defined positive coupling if any member of the subfamily scored LogRAi ≥ -1 and negative coupling if all of the members scored LogRAi < -1 (Figure 3A-B). ROC analysis gives AUC = 0.78 (Figure S4A) when considering high-confidence known coupling data and suggested a threshold of LogRAi ≥ -1.0 for defining true couplings.   The score associated to this interaction has a LogRAi ≥ -1.0.
19. P2RY2 (P2Y purinoceptor 2) up-regulates the activity of [this protein] by binding.
  Evidence (PMID 31160049; Homo sapiens; GPCR-Ga dataset): Here we systematically quantified ligand-induced interactions between 148 GPCRs and all 11 unique G alpha subunit C-termini. For each receptor, we probed chimeric G alpha subunit activation via a transforming growth factor-alpha (TGF alpha) shedding response in HEK293 cells lacking endogenous Gq/11- and G12/13- signaling.   We defined positive coupling if any member of the subfamily scored LogRAi ≥ -1 and negative coupling if all of the members scored LogRAi < -1 (Figure 3A-B). ROC analysis gives AUC = 0.78 (Figure S4A) when considering high-confidence known coupling data and suggested a threshold of LogRAi ≥ -1.0 for defining true couplings.   The score associated to this interaction has a LogRAi ≥ -1.0.
20. P2RY6 (P2Y purinoceptor 6) up-regulates the activity of [this protein] by binding.
  Evidence (PMID 31160049; Homo sapiens; GPCR-Ga dataset): Here we systematically quantified ligand-induced interactions between 148 GPCRs and all 11 unique G alpha subunit C-termini. For each receptor, we probed chimeric G alpha subunit activation via a transforming growth factor-alpha (TGF alpha) shedding response in HEK293 cells lacking endogenous Gq/11- and G12/13- signaling.   We defined positive coupling if any member of the subfamily scored LogRAi ≥ -1 and negative coupling if all of the members scored LogRAi < -1 (Figure 3A-B). ROC analysis gives AUC = 0.78 (Figure S4A) when considering high-confidence known coupling data and suggested a threshold of LogRAi ≥ -1.0 for defining true couplings.   The score associated to this interaction has a LogRAi ≥ -1.0.
21. PTAFR (Platelet-activating factor receptor) up-regulates the activity of [this protein] by binding.
  Evidence (PMID 31160049; Homo sapiens; GPCR-Ga dataset): Here we systematically quantified ligand-induced interactions between 148 GPCRs and all 11 unique G alpha subunit C-termini. For each receptor, we probed chimeric G alpha subunit activation via a transforming growth factor-alpha (TGF alpha) shedding response in HEK293 cells lacking endogenous Gq/11- and G12/13- signaling.   We defined positive coupling if any member of the subfamily scored LogRAi ≥ -1 and negative coupling if all of the members scored LogRAi < -1 (Figure 3A-B). ROC analysis gives AUC = 0.78 (Figure S4A) when considering high-confidence known coupling data and suggested a threshold of LogRAi ≥ -1.0 for defining true couplings.   The score associated to this interaction has a LogRAi ≥ -1.0.
22. PTGDR (Prostaglandin D2 receptor) up-regulates the activity of [this protein] by binding.
  Evidence (PMID 31160049; Homo sapiens; GPCR-Ga dataset): Here we systematically quantified ligand-induced interactions between 148 GPCRs and all 11 unique G alpha subunit C-termini. For each receptor, we probed chimeric G alpha subunit activation via a transforming growth factor-alpha (TGF alpha) shedding response in HEK293 cells lacking endogenous Gq/11- and G12/13- signaling.   We defined positive coupling if any member of the subfamily scored LogRAi ≥ -1 and negative coupling if all of the members scored LogRAi < -1 (Figure 3A-B). ROC analysis gives AUC = 0.78 (Figure S4A) when considering high-confidence known coupling data and suggested a threshold of LogRAi ≥ -1.0 for defining true couplings.   The score associated to this interaction has a LogRAi ≥ -1.0.
  Evidence (PMID 37742189; Homo sapiens, HEK-293A cell; Subtype(s): GsL, GsS; Source: Martemyanov; Cell line: HEK293A (); HEK293T (Martemyanov); % of 1' G protein subtype (GproteinDb merged): 100%): Here, we quantitatively measure the enzymatic activity of GPCRs in living cells and reveal the G protein selectivity of 124 GPCRs with the exact rank order of their G protein preference. Using this information, we establish a classification of GPCRs by functional selectivity, discover the existence of a G12/13-coupled receptor, G15-coupled receptors, and a variety of subclasses for Gi/o-, Gq-, and Gs-coupled receptors, culminating in development of the predictive algorithm of G protein selectivity.
23. PTGER1 (Prostaglandin E2 receptor EP1 subtype) up-regulates the activity of [this protein] by binding.
  Evidence (PMID 31160049; Homo sapiens; GPCR-Ga dataset): Here we systematically quantified ligand-induced interactions between 148 GPCRs and all 11 unique G alpha subunit C-termini. For each receptor, we probed chimeric G alpha subunit activation via a transforming growth factor-alpha (TGF alpha) shedding response in HEK293 cells lacking endogenous Gq/11- and G12/13- signaling.   We defined positive coupling if any member of the subfamily scored LogRAi ≥ -1 and negative coupling if all of the members scored LogRAi < -1 (Figure 3A-B). ROC analysis gives AUC = 0.78 (Figure S4A) when considering high-confidence known coupling data and suggested a threshold of LogRAi ≥ -1.0 for defining true couplings.   The score associated to this interaction has a LogRAi ≥ -1.0.
24. PTGER2 (Prostaglandin E2 receptor EP2 subtype) up-regulates the activity of [this protein] by binding.
  Evidence (PMID 31160049; Homo sapiens; GPCR-Ga dataset): Here we systematically quantified ligand-induced interactions between 148 GPCRs and all 11 unique G alpha subunit C-termini. For each receptor, we probed chimeric G alpha subunit activation via a transforming growth factor-alpha (TGF alpha) shedding response in HEK293 cells lacking endogenous Gq/11- and G12/13- signaling.   We defined positive coupling if any member of the subfamily scored LogRAi ≥ -1 and negative coupling if all of the members scored LogRAi < -1 (Figure 3A-B). ROC analysis gives AUC = 0.78 (Figure S4A) when considering high-confidence known coupling data and suggested a threshold of LogRAi ≥ -1.0 for defining true couplings.   The score associated to this interaction has a LogRAi ≥ -1.0.
  Evidence (PMID 37742189; Homo sapiens, HEK-293A cell; Subtype(s): GsL, GsS; Source: Bouvier, Martemyanov; Cell line: HEK293T (Bouvier, Martemyanov); HEK293A (); % of 1' G protein subtype (GproteinDb merged): 100%): Here, we quantitatively measure the enzymatic activity of GPCRs in living cells and reveal the G protein selectivity of 124 GPCRs with the exact rank order of their G protein preference. Using this information, we establish a classification of GPCRs by functional selectivity, discover the existence of a G12/13-coupled receptor, G15-coupled receptors, and a variety of subclasses for Gi/o-, Gq-, and Gs-coupled receptors, culminating in development of the predictive algorithm of G protein selectivity.
  Evidence (PMID 35302493; Homo sapiens, HEK-293A cell; Subtype(s): GsL, GsS; Source: Bouvier, Martemyanov; Cell line: HEK293T (Bouvier, Martemyanov); HEK293A (); % of 1' G protein subtype (GproteinDb merged): 100%): This study describes the development and validation of a genetically encoded ebBRET-based biosensor platform allowing live-cell mapping of GPCR-G protein coupling preferences covering 12 heterotrimeric G proteins. Profiling of 100 therapeutically relevant human GPCRs resulted in 1500 pathway-specific concentration-response curves and revealed a great diversity of coupling profiles ranging from exquisite selectivity to broad promiscuity.In our dataset, which is the first using unmodified GPCRs and Gα proteins (except for Gs), 29% of the receptors coupled to only one family, whereas others displayed more promiscuity by coupling to 2, 3, or 4 families (36%, 25%, and 10%, respectively).
25. PTGER2 (Prostaglandin E2 receptor EP2 subtype) up-regulates [this protein] by binding.
  Evidence (PMID 16293724; Homo sapiens): Pge2 receptors are coupled to the g protein gs, which causes accumulation of cyclic adenosine monophosphate (camp) and activates protein kinase a (pka), we confirmed that pge2 treatment or transfection of cells with the active catalytic subunit of pka also stimulated the activity of a camp-responsive-elementdriven reporter gene (cre-luc).
26. PTGER4 (Prostaglandin E2 receptor EP4 subtype) up-regulates the activity of [this protein] by binding.
  Evidence (PMID 35302493; Homo sapiens, HEK-293A cell; Subtype(s): GsL, GsS; Source: Bouvier, Martemyanov; Cell line: HEK293T (Bouvier, Martemyanov); HEK293A (); % of 1' G protein subtype (GproteinDb merged): 100%): This study describes the development and validation of a genetically encoded ebBRET-based biosensor platform allowing live-cell mapping of GPCR-G protein coupling preferences covering 12 heterotrimeric G proteins. Profiling of 100 therapeutically relevant human GPCRs resulted in 1500 pathway-specific concentration-response curves and revealed a great diversity of coupling profiles ranging from exquisite selectivity to broad promiscuity.In our dataset, which is the first using unmodified GPCRs and Gα proteins (except for Gs), 29% of the receptors coupled to only one family, whereas others displayed more promiscuity by coupling to 2, 3, or 4 families (36%, 25%, and 10%, respectively).
  Evidence (PMID 37742189; Homo sapiens, HEK-293A cell; Subtype(s): GsL, GsS; Source: Bouvier, Martemyanov; Cell line: HEK293T (Bouvier, Martemyanov); HEK293A (); % of 1' G protein subtype (GproteinDb merged): 100%): Here, we quantitatively measure the enzymatic activity of GPCRs in living cells and reveal the G protein selectivity of 124 GPCRs with the exact rank order of their G protein preference. Using this information, we establish a classification of GPCRs by functional selectivity, discover the existence of a G12/13-coupled receptor, G15-coupled receptors, and a variety of subclasses for Gi/o-, Gq-, and Gs-coupled receptors, culminating in development of the predictive algorithm of G protein selectivity.
  Evidence (PMID 31160049; Homo sapiens; GPCR-Ga dataset): Here we systematically quantified ligand-induced interactions between 148 GPCRs and all 11 unique G alpha subunit C-termini. For each receptor, we probed chimeric G alpha subunit activation via a transforming growth factor-alpha (TGF alpha) shedding response in HEK293 cells lacking endogenous Gq/11- and G12/13- signaling.   We defined positive coupling if any member of the subfamily scored LogRAi ≥ -1 and negative coupling if all of the members scored LogRAi < -1 (Figure 3A-B). ROC analysis gives AUC = 0.78 (Figure S4A) when considering high-confidence known coupling data and suggested a threshold of LogRAi ≥ -1.0 for defining true couplings.   The score associated to this interaction has a LogRAi ≥ -1.0.
27. PTGFR (Prostaglandin F2-alpha receptor) up-regulates the activity of [this protein] by binding.
  Evidence (PMID 31160049; Homo sapiens; GPCR-Ga dataset): Here we systematically quantified ligand-induced interactions between 148 GPCRs and all 11 unique G alpha subunit C-termini. For each receptor, we probed chimeric G alpha subunit activation via a transforming growth factor-alpha (TGF alpha) shedding response in HEK293 cells lacking endogenous Gq/11- and G12/13- signaling.   We defined positive coupling if any member of the subfamily scored LogRAi ≥ -1 and negative coupling if all of the members scored LogRAi < -1 (Figure 3A-B). ROC analysis gives AUC = 0.78 (Figure S4A) when considering high-confidence known coupling data and suggested a threshold of LogRAi ≥ -1.0 for defining true couplings.   The score associated to this interaction has a LogRAi ≥ -1.0.
28. PTGIR (Prostacyclin receptor) up-regulates the activity of [this protein] by binding.
  Evidence (PMID 31160049; Homo sapiens; GPCR-Ga dataset): Here we systematically quantified ligand-induced interactions between 148 GPCRs and all 11 unique G alpha subunit C-termini. For each receptor, we probed chimeric G alpha subunit activation via a transforming growth factor-alpha (TGF alpha) shedding response in HEK293 cells lacking endogenous Gq/11- and G12/13- signaling.   We defined positive coupling if any member of the subfamily scored LogRAi ≥ -1 and negative coupling if all of the members scored LogRAi < -1 (Figure 3A-B). ROC analysis gives AUC = 0.78 (Figure S4A) when considering high-confidence known coupling data and suggested a threshold of LogRAi ≥ -1.0 for defining true couplings.   The score associated to this interaction has a LogRAi ≥ -1.0.
29. PTH1R (Parathyroid hormone/parathyroid hormone-related peptide receptor) up-regulates the activity of [this protein] by binding.
  Evidence (PMID 37742189; Homo sapiens, HEK-293A cell; Subtype(s): GsL; Source: Bouvier, Martemyanov; Cell line: HEK293T (Bouvier, Martemyanov); % of 1' G protein subtype (GproteinDb merged): 100%): Here, we quantitatively measure the enzymatic activity of GPCRs in living cells and reveal the G protein selectivity of 124 GPCRs with the exact rank order of their G protein preference. Using this information, we establish a classification of GPCRs by functional selectivity, discover the existence of a G12/13-coupled receptor, G15-coupled receptors, and a variety of subclasses for Gi/o-, Gq-, and Gs-coupled receptors, culminating in development of the predictive algorithm of G protein selectivity.
  Evidence (PMID 35302493; Homo sapiens, HEK-293A cell; Subtype(s): GsL; Source: Bouvier, Martemyanov; Cell line: HEK293T (Bouvier, Martemyanov); % of 1' G protein subtype (GproteinDb merged): 100%): This study describes the development and validation of a genetically encoded ebBRET-based biosensor platform allowing live-cell mapping of GPCR-G protein coupling preferences covering 12 heterotrimeric G proteins. Profiling of 100 therapeutically relevant human GPCRs resulted in 1500 pathway-specific concentration-response curves and revealed a great diversity of coupling profiles ranging from exquisite selectivity to broad promiscuity.In our dataset, which is the first using unmodified GPCRs and Gα proteins (except for Gs), 29% of the receptors coupled to only one family, whereas others displayed more promiscuity by coupling to 2, 3, or 4 families (36%, 25%, and 10%, respectively).
  Evidence (PMID 28363951): This calciotropic hormone exerts its actions via binding to the PTH/PTH-related peptide receptor (PTH1R), which couples to multiple heterotrimeric G proteins, including Gs and Gq/11.
30. PTH2R (Parathyroid hormone 2 receptor) up-regulates the activity of [this protein] by binding.
  Evidence (PMID 37742189; Homo sapiens, HEK-293A cell; Subtype(s): GsL; Source: Martemyanov; Cell line: HEK293T (Martemyanov); % of 1' G protein subtype (GproteinDb merged): 100%): Here, we quantitatively measure the enzymatic activity of GPCRs in living cells and reveal the G protein selectivity of 124 GPCRs with the exact rank order of their G protein preference. Using this information, we establish a classification of GPCRs by functional selectivity, discover the existence of a G12/13-coupled receptor, G15-coupled receptors, and a variety of subclasses for Gi/o-, Gq-, and Gs-coupled receptors, culminating in development of the predictive algorithm of G protein selectivity.
31. S1PR3 (Sphingosine 1-phosphate receptor 3) up-regulates the activity of [this protein] by binding.
  Evidence (PMID 31160049; Homo sapiens; GPCR-Ga dataset): Here we systematically quantified ligand-induced interactions between 148 GPCRs and all 11 unique G alpha subunit C-termini. For each receptor, we probed chimeric G alpha subunit activation via a transforming growth factor-alpha (TGF alpha) shedding response in HEK293 cells lacking endogenous Gq/11- and G12/13- signaling.   We defined positive coupling if any member of the subfamily scored LogRAi ≥ -1 and negative coupling if all of the members scored LogRAi < -1 (Figure 3A-B). ROC analysis gives AUC = 0.78 (Figure S4A) when considering high-confidence known coupling data and suggested a threshold of LogRAi ≥ -1.0 for defining true couplings.   The score associated to this interaction has a LogRAi ≥ -1.0.
32. SCTR (Secretin receptor) up-regulates the activity of [this protein] by binding.
  Evidence (PMID 37742189; Homo sapiens, HEK-293A cell; Subtype(s): GsL; Source: Martemyanov; Cell line: HEK293T (Martemyanov); % of 1' G protein subtype (GproteinDb merged): 100%): Here, we quantitatively measure the enzymatic activity of GPCRs in living cells and reveal the G protein selectivity of 124 GPCRs with the exact rank order of their G protein preference. Using this information, we establish a classification of GPCRs by functional selectivity, discover the existence of a G12/13-coupled receptor, G15-coupled receptors, and a variety of subclasses for Gi/o-, Gq-, and Gs-coupled receptors, culminating in development of the predictive algorithm of G protein selectivity.
33. TACR1 (Substance-P receptor) up-regulates the activity of [this protein] by binding.
  Evidence (PMID 31160049; Homo sapiens; GPCR-Ga dataset): Here we systematically quantified ligand-induced interactions between 148 GPCRs and all 11 unique G alpha subunit C-termini. For each receptor, we probed chimeric G alpha subunit activation via a transforming growth factor-alpha (TGF alpha) shedding response in HEK293 cells lacking endogenous Gq/11- and G12/13- signaling.   We defined positive coupling if any member of the subfamily scored LogRAi ≥ -1 and negative coupling if all of the members scored LogRAi < -1 (Figure 3A-B). ROC analysis gives AUC = 0.78 (Figure S4A) when considering high-confidence known coupling data and suggested a threshold of LogRAi ≥ -1.0 for defining true couplings.   The score associated to this interaction has a LogRAi ≥ -1.0.
34. TACR3 (Neuromedin-K receptor) up-regulates the activity of [this protein] by binding.
  Evidence (PMID 31160049; Homo sapiens; GPCR-Ga dataset): Here we systematically quantified ligand-induced interactions between 148 GPCRs and all 11 unique G alpha subunit C-termini. For each receptor, we probed chimeric G alpha subunit activation via a transforming growth factor-alpha (TGF alpha) shedding response in HEK293 cells lacking endogenous Gq/11- and G12/13- signaling.   We defined positive coupling if any member of the subfamily scored LogRAi ≥ -1 and negative coupling if all of the members scored LogRAi < -1 (Figure 3A-B). ROC analysis gives AUC = 0.78 (Figure S4A) when considering high-confidence known coupling data and suggested a threshold of LogRAi ≥ -1.0 for defining true couplings.   The score associated to this interaction has a LogRAi ≥ -1.0.
35. TAS1R1-TAS1R3 type 1 taste receptor complex (complex: TAS1R3, TAS1R1) up-regulates the activity of [this protein] by binding.
  Evidence (PMID 40339580; Homo sapiens): The receptor, composed of two GPCR subunits, one unique (TAS1R2) and one shared with the umami receptor (TAS1R3), has the essential role of detecting and driving appetitive and consummatory responses to the most basic sources of metabolic energy (e.g., glucose, sucrose, lactose, and other sugars). From our density map and model, we identified two residues in TAS1R2—one in the third intracellular loop (Y756) and the other in the C-terminal tail (F827) that contact the G protein alpha subunit (Figure 6C).
36. TAS1R2-TAS1R3 type 1 taste receptor complex (complex: TAS1R3, TAS1R2) up-regulates the activity of [this protein] by binding.
  Evidence (PMID 40339580; Homo sapiens): The receptor, composed of two GPCR subunits, one unique (TAS1R2) and one shared with the umami receptor (TAS1R3), has the essential role of detecting and driving appetitive and consummatory responses to the most basic sources of metabolic energy (e.g., glucose, sucrose, lactose, and other sugars). From our density map and model, we identified two residues in TAS1R2—one in the third intracellular loop (Y756) and the other in the C-terminal tail (F827) that contact the G protein alpha subunit (Figure 6C).
37. TSHR (Thyrotropin receptor) up-regulates the activity of [this protein] by binding.
  Evidence (PMID 25878058; Homo sapiens): The primary signal transduction pathway for TSH receptor is activation of adenylate cyclase via a Gαs G protein-coupled receptor.
38. UTS2R (Urotensin-2 receptor) up-regulates the activity of [this protein] by binding.
  Evidence (PMID 31160049; Homo sapiens; GPCR-Ga dataset): Here we systematically quantified ligand-induced interactions between 148 GPCRs and all 11 unique G alpha subunit C-termini. For each receptor, we probed chimeric G alpha subunit activation via a transforming growth factor-alpha (TGF alpha) shedding response in HEK293 cells lacking endogenous Gq/11- and G12/13- signaling.   We defined positive coupling if any member of the subfamily scored LogRAi ≥ -1 and negative coupling if all of the members scored LogRAi < -1 (Figure 3A-B). ROC analysis gives AUC = 0.78 (Figure S4A) when considering high-confidence known coupling data and suggested a threshold of LogRAi ≥ -1.0 for defining true couplings.   The score associated to this interaction has a LogRAi ≥ -1.0.
39. VIPR1 (Vasoactive intestinal polypeptide receptor 1) up-regulates the activity of [this protein] by binding.
  Evidence (PMID 37742189; Homo sapiens, HEK-293A cell; Subtype(s): GsL; Source: Bouvier, Martemyanov; Cell line: HEK293T (Bouvier, Martemyanov); % of 1' G protein subtype (GproteinDb merged): 100%): Here, we quantitatively measure the enzymatic activity of GPCRs in living cells and reveal the G protein selectivity of 124 GPCRs with the exact rank order of their G protein preference. Using this information, we establish a classification of GPCRs by functional selectivity, discover the existence of a G12/13-coupled receptor, G15-coupled receptors, and a variety of subclasses for Gi/o-, Gq-, and Gs-coupled receptors, culminating in development of the predictive algorithm of G protein selectivity.
  Evidence (PMID 35302493; Homo sapiens, HEK-293A cell; Subtype(s): GsL; Source: Bouvier, Martemyanov; Cell line: HEK293T (Bouvier, Martemyanov); % of 1' G protein subtype (GproteinDb merged): 100%): This study describes the development and validation of a genetically encoded ebBRET-based biosensor platform allowing live-cell mapping of GPCR-G protein coupling preferences covering 12 heterotrimeric G proteins. Profiling of 100 therapeutically relevant human GPCRs resulted in 1500 pathway-specific concentration-response curves and revealed a great diversity of coupling profiles ranging from exquisite selectivity to broad promiscuity.In our dataset, which is the first using unmodified GPCRs and Gα proteins (except for Gs), 29% of the receptors coupled to only one family, whereas others displayed more promiscuity by coupling to 2, 3, or 4 families (36%, 25%, and 10%, respectively).
40. VIPR2 (Vasoactive intestinal polypeptide receptor 2) up-regulates the activity of [this protein] by binding.
  Evidence (PMID 37742189; Homo sapiens, HEK-293A cell; Subtype(s): GsL; Source: Martemyanov; Cell line: HEK293T (Martemyanov); % of 1' G protein subtype (GproteinDb merged): 100%): Here, we quantitatively measure the enzymatic activity of GPCRs in living cells and reveal the G protein selectivity of 124 GPCRs with the exact rank order of their G protein preference. Using this information, we establish a classification of GPCRs by functional selectivity, discover the existence of a G12/13-coupled receptor, G15-coupled receptors, and a variety of subclasses for Gi/o-, Gq-, and Gs-coupled receptors, culminating in development of the predictive algorithm of G protein selectivity.
41. GTP (small molecule) up-regulates [this protein] by chemical activation.
  Evidence (PMID 17095603; Homo sapiens): Galfa subunits cycle between inactive (gdp-bound) and active (gtp-bound) states, and the lifetime of the active state is limited by gtp hydrolysis.
42. MDM2 (E3 ubiquitin-protein ligase Mdm2) down-regulates the activity of [this protein] by binding.
  Evidence (PMID 18948082; Homo sapiens, HEK-293 cell): Western blotting showed that increased MDM2 expression decreased Gαs protein content in HEK293 cells (Fig. 4B). Taken together, these data indicate that MDM2 binds to Gαs and has a direct impact on Gαs protein content.
43. GDP (small molecule) down-regulates [this protein] by chemical inhibition.
  Evidence (PMID 17095603; Homo sapiens): Galfa subunits cycle between inactive (GDP-bound) and active (GTP-bound) states, and the lifetime of the active state is limited by GTP hydrolysis.
  Evidence (PMID 17095603; Homo sapiens): Galfa subunits cycle between inactive (gdp-bound) and active (gtp-bound) states, and the lifetime of the active state is limited by gtp hydrolysis.
44. CMKLR1 (Chemerin-like receptor 1) is a component of [this protein].
  Evidence (PMID 39616240; Homo sapiens): Altogether, our findings suggest that the CBR1 interactions between CMKLR1 and chemerin is responsible for stabilizing the chemerin-CMKLR1 complex, which allows the efficient insertion of the C-terminus of chemerin into the orthosteric binding pocket of CMKLR1 for receptor activation and downstream G protein signaling.

Regulated entity: GNAS (part 3 of 3)
Identifier: P63092
Protein name: Guanine nucleotide-binding protein G(s) subunit alpha isoforms short